# GLCE
Organism: Homo sapiens

Complexes listed under this subunit:
- GLCE x2 [PDB; PDB:6i02, PDB:6i01, PDB:6hzz]